Automatic matches of the figure's words to Homo sapiens gene names (unchecked): PNP, COMP, COMA

Caption: Synthetic scheme of CS oligosaccharides using enzymes. Panel A shows the scheme for the synthesis of chondroitin backbones. Panel B shows the conversion of backbone to CS-A targets. Panel C shows the pathway for synthesis of CS-C oligosaccharides. Step a is an elongation step to add a GalNAc residue involving KfoC, a glycosyltransferase from E. coli K4. Step b is also an elongation step to add a GlcA residue using KfoC. Step c is a 6-O-sulfation step involving chondroitin sulfate 6-O-sulfotransferase (CS6OST) and sulfate donor 3′-phosphoadenosine 5′-phosphosulfate (PAPS). Step d is a 4-O-sulfation step involving chondroitin sulfate 4-O-sulfotransferase (CS4OST) and PAPS. KfoC is also able to transfer a GalNTFA residue to a trisaccharide backbone to yield a tetrasaccharide, where the trifluoroacetyl group (TFA) is in red color. The yield from each reaction step is indicated. ISAH represents imidazole-1-sulfonyl azide.
Paper: Enzymatic Synthesis of Homogenous Chondroitin Sulfate Oligosaccharides. Jine Li, et al. Angew Chem Int Ed Engl. ;56(39):11784-11787. PMC5818278, F2
Pathway figure: Synthetic scheme of CS oligosaccharides using enzymes
